Ankrah2021 - Genome scale metabolic model of Drosophila gut microbe Acetobacter pomorum (BioModels MODEL2002040003): Fatty Acid Elongation-Unsaturated
Organism: Acetobacter pomorum
21 reactions and 7 genes.

1. Trans-2-decenoyl-ACP isomerase (T2DECAI), EC 4.2.1.-
   trans-Dec-2-enoyl-[acyl-carrier protein] <-> cis-dec-3-enoyl-[acyl-carrier protein] (n-C10:1)  (cytoplasm)
   Genes: ApDm4_2660

2. 3-oxoacyl-[acyl-carrier-protein] synthase (n-C12:1) (3OAS121), EC 2.3.1.179
   cis-dec-3-enoyl-[acyl-carrier protein] (n-C10:1) + H+ + Malonyl-[acyl-carrier protein] -> 3-oxo-cis-dodec-5-enoyl-[acyl-carrier protein] + acyl carrier protein + CO2  (cytoplasm)
   Genes: ApDm4_0082 or ApDm4_0645

3. 3-oxoacyl-[acyl-carrier-protein] reductase (n-C12:1) (3OAR121), EC 1.1.1.100
   3-oxo-cis-dodec-5-enoyl-[acyl-carrier protein] + H+ + NADPH -> (R)-3-hydroxy-cis-dodec-5-enoyl-[acyl-carrier protein] + NADP+  (cytoplasm)
   Genes: ApDm4_0642 or ApDm4_0182 or ApDm4_0489

4. 3-hydroxyacyl-[acyl-carrier-protein] dehydratase (n-C12:1) (3HAD121), EC 4.2.1.59
   (R)-3-hydroxy-cis-dodec-5-enoyl-[acyl-carrier protein] -> H2O + trans-3-cis-5-dodecenoyl-[acyl-carrier protein]  (cytoplasm)
   Genes: ApDm4_2660

5. Enoyl-[acyl-carrier-protein] reductase (NADH) (n-C12:1) (EAR121x), EC 1.3.1.9
   H+ + NADH + trans-3-cis-5-dodecenoyl-[acyl-carrier protein] -> cis-dodec-5-enoyl-[acyl-carrier protein] (n-C12:1) + NAD+  (cytoplasm)
   Genes: ApDm4_0668

6. 3-oxoacyl-[acyl-carrier-protein] synthase (n-C14:1) (3OAS141), EC 2.3.1.179
   cis-dodec-5-enoyl-[acyl-carrier protein] (n-C12:1) + H+ + Malonyl-[acyl-carrier protein] -> 3-oxo-cis-myristol-7-eoyl-[acyl-carrier protein] + acyl carrier protein + CO2  (cytoplasm)
   Genes: ApDm4_0082 or ApDm4_0645

7. 3-oxoacyl-[acyl-carrier-protein] reductase (n-C14:1) (3OAR141), EC 1.1.1.100
   3-oxo-cis-myristol-7-eoyl-[acyl-carrier protein] + H+ + NADPH -> (R)-3-hydroxy-cis-myristol-7-eoyl-[acyl-carrier protein] + NADP+  (cytoplasm)
   Genes: ApDm4_0642 or ApDm4_0182 or ApDm4_0489

8. 3-hydroxyacyl-[acyl-carrier-protein] dehydratase (n-C14:1) (3HAD141), EC 4.2.1.59
   (R)-3-hydroxy-cis-myristol-7-eoyl-[acyl-carrier protein] -> H2O + trans-3-cis-7-myristoleoyl-[acyl-carrier protein]  (cytoplasm)
   Genes: ApDm4_2660

9. Enoyl-[acyl-carrier-protein] reductase (NADH) (n-C14:1) (EAR141x), EC 1.3.1.9
   H+ + NADH + trans-3-cis-7-myristoleoyl-[acyl-carrier protein] -> NAD+ + cis-tetradec-7-enoyl-[acyl-carrier protein] (n-C14:1)  (cytoplasm)
   Genes: ApDm4_0668

10. 3-oxoacyl-[acyl-carrier-protein] synthase (n-C16:1) (3OAS161), EC 2.3.1.179
   H+ + Malonyl-[acyl-carrier protein] + cis-tetradec-7-enoyl-[acyl-carrier protein] (n-C14:1) -> 3-oxo-cis-palm-9-eoyl-[acyl-carrier protein] + acyl carrier protein + CO2  (cytoplasm)
   Genes: ApDm4_0082 or ApDm4_0645

11. 3-oxoacyl-[acyl-carrier-protein] reductase (n-C16:1) (3OAR161), EC 1.1.1.100
   3-oxo-cis-palm-9-eoyl-[acyl-carrier protein] + H+ + NADPH -> (R)-3-hydroxy-cis-palm-9-eoyl-[acyl-carrier protein] + NADP+  (cytoplasm)
   Genes: ApDm4_0642 or ApDm4_0182 or ApDm4_0489

12. 3-hydroxyacyl-[acyl-carrier-protein] dehydratase (n-C16:1) (3HAD161), EC 4.2.1.59
   (R)-3-hydroxy-cis-palm-9-eoyl-[acyl-carrier protein] -> H2O + trans-3-cis-9-palmitoleoyl-[acyl-carrier protein]  (cytoplasm)
   Genes: ApDm4_2660

13. Enoyl-[acyl-carrier-protein] reductase (NADH) (n-C16:1) (EAR161x), EC 1.3.1.9
   H+ + NADH + trans-3-cis-9-palmitoleoyl-[acyl-carrier protein] -> cis-hexadec-9-enoyl-[acyl-carrier protein] (n-C16:1) + NAD+  (cytoplasm)
   Genes: ApDm4_0668

14. 3-oxoacyl-[acyl-carrier-protein] synthase (n-C18:1) (3OAS181), EC 2.3.1.179
   H+ + cis-hexadec-9-enoyl-[acyl-carrier protein] (n-C16:1) + Malonyl-[acyl-carrier protein] -> 3-oxo-cis-vacc-11-enoyl-[acyl-carrier protein] + acyl carrier protein + CO2  (cytoplasm)
   Genes: ApDm4_0082 or ApDm4_0645

15. 3-oxoacyl-[acyl-carrier-protein] reductase (n-C18:1) (3OAR181), EC 1.1.1.100
   3-oxo-cis-vacc-11-enoyl-[acyl-carrier protein] + H+ + NADPH -> (R)-3-hydroxy-cis-vacc-11-enoyl-[acyl-carrier protein] + NADP+  (cytoplasm)
   Genes: ApDm4_0642 or ApDm4_0182 or ApDm4_0489

16. 3-hydroxyacyl-[acyl-carrier-protein] dehydratase (n-C18:1) (3HAD181), EC 4.2.1.59
   (R)-3-hydroxy-cis-vacc-11-enoyl-[acyl-carrier protein] -> H2O + trans-3-cis-11-vacceoyl-[acyl-carrier protein]  (cytoplasm)
   Genes: ApDm4_2660

17. Enoyl-[acyl-carrier-protein] reductase (NADH) (n-C18:1) (EAR181x), EC 1.3.1.9
   H+ + NADH + trans-3-cis-11-vacceoyl-[acyl-carrier protein] -> NAD+ + cis-octadec-11-enoyl-[acyl-carrier protein] (n-C18:1)  (cytoplasm)
   Genes: ApDm4_0668

18. Enoyl-[acyl-carrier-protein] reductase (NADPH) (n-C18:1) (EAR181y), EC 1.3.1.10
   H+ + NADPH + trans-3-cis-11-vacceoyl-[acyl-carrier protein] -> NADP+ + cis-octadec-11-enoyl-[acyl-carrier protein] (n-C18:1)  (cytoplasm)
   Genes: ApDm4_0668

19. Enoyl-[acyl-carrier-protein] reductase (NADPH) (n-C16:1) (EAR161y), EC 1.3.1.10
   H+ + NADPH + trans-3-cis-9-palmitoleoyl-[acyl-carrier protein] -> cis-hexadec-9-enoyl-[acyl-carrier protein] (n-C16:1) + NADP+  (cytoplasm)
   Genes: ApDm4_0668

20. Enoyl-[acyl-carrier-protein] reductase (NADPH) (n-C14:1) (EAR141y), EC 1.3.1.10
   H+ + NADPH + trans-3-cis-7-myristoleoyl-[acyl-carrier protein] -> NADP+ + cis-tetradec-7-enoyl-[acyl-carrier protein] (n-C14:1)  (cytoplasm)
   Genes: ApDm4_0668

21. Enoyl-[acyl-carrier-protein] reductase (NADPH) (n-C12:1) (EAR121y), EC 1.3.1.10
   H+ + NADPH + trans-3-cis-5-dodecenoyl-[acyl-carrier protein] -> cis-dodec-5-enoyl-[acyl-carrier protein] (n-C12:1) + NADP+  (cytoplasm)
   Genes: ApDm4_0668

Genes: ApDm4_2660, ApDm4_0082, ApDm4_0645, ApDm4_0642, ApDm4_0182, ApDm4_0489, ApDm4_0668